butafenacil
organism not stated, Comparative Toxicogenomics Database, MeSH C487162

Butafenacil affects the expression of:
- PLAUR, SERPINE1 (PMID 21788198)

Butafenacil results in decreased expression of:
- CCL2 (PMID 21788198)
